Pathway figure: Mitochondrial metabolism
Paper: Alteration of mitochondrial function in arthropods during arboviruses infection: a review of the literature. María E. Santana-Román, et al. Front Physiol. 2025;16(NA). PMC11865064, F1
Candidate Homo sapiens genes, from OCR of the figure and alias matching: PLA2G15, ACSS2, ACCS, ATP8A2, WDTC1, VDAC1, VDAC2, VDAC3, HSPA5

Caption: Mitochondrial metabolism. Glycerol-3 phosphate (G3P) production utilizes NADH in the cytosol and its oxidation generates FADH2 in the mitochondria, with the G3P shuttle acting as mechanism to regenerate cytosolic NAD+. The shuttle involves cytoplasmic G3P dehydrogenase (cGPD), and mitochondrial G3P dehydrogenase (mGPD) located on the outer face of the IMM. This FADH2 contributes to ATP generation via OXPHOS. The mitochondrial complexes are in the IMM, and transfer electrons in the electron transport chain (ETC) consisting of complexes (CI -CIV). Electron transfer produces an electrochemical gradient across the mitochondrial membranes which are used to produce ATP by ATP synthase in OXPHOS. Glucose from the cytosol can be diverted to the pentose -phosphate pathway (PPP) or converted to pyruvate in glycolysis and transported to the mitochondrial matrix where it is converted to Acetyl-CoA. Acetyl-CoA enters the tricarboxylic acid cycle (TCA), producing electron equivalents and ATP. Electron equivalents in the form of NADH or FADH2 are used in OXPHOS to produce ATP. Fatty acids are converted to acyl-CoA in the cytosol by acyl-CoA synthetase (ACS), then transported to mitochondria by the carnitine transporter and enter fatty acid oxidation (FAO) in the mitochondrial matrix, which produces Acetyl-CoA and electron equivalents. VDAC has been shown to have an important role in the viral replication cycle in arthropods. In mosquito cells infected with Japanese encephalitis virus (JEV), VDAC interacts with GRP78, suggesting that mitochondria relocate near the ER to supply ATP. Additionally, VDAC can promote or inhibit viral replication by regulating apoptosis in cells infected with different viruses. The boxes indicate the arboviruses that disrupt specific metabolic pathway. Created in Biorender.com. JEV, Japanese encephalitis virus, WSSV, white spot syndrome virus; DENV, dengue virus; ZIKV, Zika virus; CHIKV, Chikungunya virus; BmNPV, B. mori nuclear polyhedrosis virus; CrPV, Cricket paralysis virus, MAYV, Mayaro virus, and AcMNPV, Autographa californica multiple nuclear polyhedrosis virus
